Organism: Homo sapiens
Source: CollecTRI
Content: signed transcription factor to target gene interactions collected from curated and text-mined resources

Repressed targets (1):
- FBP1 (fructose-bisphosphatase 1): SIGNOR; PMID 30616754

Targets with no sign in the literature, counted as activated by default (4):
- HLA-A (major histocompatibility complex, class I, A): ExTRI; PMID 8657576
- HLA-E (major histocompatibility complex, class I, E): ExTRI; PMID 8657576
- NOTCH1 (notch receptor 1): ExTRI; PMID 24485662
- OCRL (OCRL inositol polyphosphate-5-phosphatase): ExTRI; PMID 22956184

Transcription factor: ZFX (zinc finger protein X-linked)
